Type: protein
Organism: Homo sapiens

Curated causal relations that act on it:
1. imiquimod (chemical) up-regulates the activity of [this protein] by chemical activation.
  Evidence (PMID 15661881; Homo sapiens): Imiquimod and resiquimod can tentatively be defined as human TLR7 or TLR7/8 agonists, respectively.
2. resiquimod (chemical) up-regulates the activity of [this protein] by chemical activation.
  Evidence (PMID 15661881; Homo sapiens): Imiquimod and resiquimod can tentatively be defined as human TLR7 or TLR7/8 agonists, respectively.
3. RNF216 (E3 ubiquitin-protein ligase RNF216) destabilizes [this protein] by polyubiquitination.
  Evidence (PMID 31385713; Homo sapiens, HEK-293 cell): E3 ligase RNF216 (ring finger protein 216) targets [this protein] for ubiquitination and degradation.

Regulated entity: TLR8
Identifier: Q9NR97
Protein name: Toll-like receptor 8